A drug

## Properties
- Formula: C30H30Cl2F2N2O8S
- Exact mass: 686.1068
- Mol weight: 687.53

## Efficacy
- Anti-inflammatory, Phosphodiesterase IV inhibitor

## Targets
- PDE4

## Pathways of the targets
- cAMP signaling pathway (hsa04024)

The drug described above: Tranimilast (USAN/INN)
KEGG drug D12397

## Classification
- Target-based classification of drugs > Enzymes > Hydrolases (EC3) > Phosphodiesterases > PDE4

## Comment
- Treatment of chronic obstructive pulmonary disease

## Cross-references
- CAS: 1239278-59-1
- PubChem: 497620810
